One subsystem of papla-GEM, a genome-scale metabolic model of Papiliotrema laurentii: 8 reactions and 4 genes.

- 4-(phosphonooxy)-L-threonine + H2O -> 4-hydroxy-L-threonine + phosphate in the cytoplasm. 4-hydroxy-L-threonine synthase (EC 4.2.3.1), encoded by PAPLA_03659. Rhea 30659; KEGG R05086; MetaNetX MNXR95024.
- 3-phospho-hydroxypyruvate + L-glutamate -> 2-oxoglutarate + 3-phospho-serine in the cytoplasm. phosphoserine transaminase (EC 2.6.1.52), encoded by PAPLA_00686. Rhea 14329; KEGG R04173; MetaNetX MNXR103225.
- H2O + oxygen + pyridoxamine 5'-phosphate -> ammonium + hydrogen peroxide + pyridoxal 5'-phosphate in the cytoplasm. pyridoxamine 5'-phosphate oxidase (EC 1.4.3.5), encoded by PAPLA_01869. Rhea 15817; KEGG R00277; MetaNetX MNXR103355.
- oxygen + pyridoxine 5'-phosphate <-> hydrogen peroxide + pyridoxal 5'-phosphate in the cytoplasm. pyridoxine 5'-phosphate oxidase (EC 1.4.3.5), encoded by PAPLA_01869. Rhea 15149; KEGG R00278; MetaNetX MNXR102438.
- oxygen + pyridoxine -> hydrogen peroxide + pyridoxal in the cytoplasm. pyridoxine oxidase (EC 1.4.3.5), encoded by PAPLA_01869. Rhea 15033; KEGG R01711; MetaNetX MNXR103363.
- ammonium + 2 H2O + 0.5 oxygen + pyridoxal -> 2 hydrogen peroxide + pyridoxamine in the cytoplasm. pyridoxal oxidase (EC 1.4.3.5), encoded by PAPLA_01869. Rhea 30775; KEGG R01710; MetaNetX MNXR103365;MNXR103367.
- H2O + O-phospho-L-homoserine -> L-threonine + phosphate in the cytoplasm. threonine synthase (EC 4.2.3.1), encoded by PAPLA_03659. Rhea 10840; KEGG R01466; MetaNetX MNXR104846.
- ATP + pyridoxine -> ADP + H+ + pyridoxine 5'-phosphate in the cytoplasm. pyridoxine kinase (EC 2.7.1.35), encoded by PAPLA_04554. Rhea 25108; KEGG R01909; MetaNetX MNXR103362.

Subsystem: Vitamin B6 metabolism